# C1c-C2b:C6a-*:C1c+N1a-C1c+N2b; N1a-N2b:*-O1b:C1c-C2b
KEGG reaction class RC02339 (atom-type changes at the reaction centre, the different atoms and the matched atoms)

[Substrate-product pairs]
* L-Valine / (E)-2-Methylpropanal oxime
* L-Isoleucine / (E)-2-Methylbutanal oxime

[Reactions]
* L-Valine + 2 Oxygen + 2 [Reduced NADPH---hemoprotein reductase] <=> (E)-2-Methylpropanal oxime + 2 [Oxidized NADPH---hemoprotein reductase] + CO2 + 3 H2O (R08663)
* L-Isoleucine + 2 Oxygen + 2 [Reduced NADPH---hemoprotein reductase] <=> (E)-2-Methylbutanal oxime + 2 [Oxidized NADPH---hemoprotein reductase] + CO2 + 3 H2O (R09403)

[Pathways]
* Biosynthesis of secondary metabolites (rn01110)
* 2-Oxocarboxylic acid metabolism (rn01210)

[Orthologs]
* valine N-monooxygenase [EC:1.14.14.38] (K13401)
* isoleucine N-monooxygenase [EC:1.14.14.39] (K14984)
